Regulon: DeoR regulon
Species: Lactobacillus sakei subsp. sakei 23K
Database: RegPrecise 3
Biological process: Deoxynucleoside utilization
Effector: Deoxyribose-5-phosphate
Regulator family: SorC
Regulator locus tag: LSA0800
Regulog: DeoR - Lactobacillaceae
Regulator type: Transcription factor
Regulation mode: repressor
Size: 7 genes in 1 operons
Method: comparative genomics reconstruction; positions are relative to the first gene's start codon

Regulated operons:
Operon deoC-deoB-deoD-nupC-pbuO-deoR-pdp
  Site: TTGAAAGCGTTAACAA at -34 (score 5.1)
  deoC (LSA0795): Deoxyribose-phosphate aldolase (EC 4.1.2.4)
  deoB (LSA0796): Phosphopentomutase (EC 5.4.2.7)
  deoD (LSA0797): Purine nucleoside phosphorylase (EC 2.4.2.1)
  nupC (LSA0798): Pyrimidine-nucleoside Na+(H+) cotransporter
  pbuO (LSA0799): Guanine/hypoxanthine permease
  deoR (LSA0800): Deoxynucleoside utilization transcriptional regulator DeoR, SorC family
  pdp (LSA0801): Thymidine phosphorylase
